Text mining of the figure suggests these Homo sapiens genes: CAMP

Caption: Adenosine receptor signaling pathway. A1 and A3 are couples though Gi/Go protein, inhibiting adenylyl cyclase and decreasing cAMP levels. A2a and A2b are coupled through Gs/Golf protein, stimulating adenylyl cyclase and increasing cAMP levels. (from Mazziotta et al.4; reuse permitted under the Creative Commons Attribution 4.0 International License [CC BY 4.0]) cAMP: Cyclic adenosine monophosphate, ATP: Adenosine triphosphate
Paper: Caffeine and Vision: Effects on the Eye. Audrey Yan, et al. Turk J Ophthalmol. 2024 Oct;54(5). PMC11589232, F2
Pathway figure: Adenosine receptor signaling pathway
